MNXR147518: phosphatidylcholine:sterol O-acyltransferase

Reaction: 1-Acyl-sn-glycero-3-phosphocholine + Steryl ester = phosphatidylcholine(1+) + 3beta-Hydroxysterol
Not balanced or not checked.
Compounds:
- 1-Acyl-sn-glycero-3-phosphocholine (MNXM1107998; keggC:C04230), C9H20NO7P*, charge 1, SMILES [*]C(=O)OCC(O)COP(=O)(O)OCC[N+](C)(C)C
- Steryl ester (MNXM738603; keggC:C01958), C18H27O2*, charge 0, SMILES [*]C(=O)OC1CCC2C(CCC3C4CCCC4CCC23)C1
- phosphatidylcholine(1+) (MNXM726687; chebi:49183), C10H19NO8P*2, charge 1, SMILES [*]C(=O)OCC(COP(=O)(O)OCC[N+](C)(C)C)OC([*])=O
- 3beta-Hydroxysterol (MNXM729150; seedM:cpd01808), C17H28O, charge 0, SMILES O[C@H]1CCC2C(CCC3C4CCCC4CCC23)C1
EC numbers: 2.3.1.43 (phosphatidylcholine--sterol O-acyltransferase)

The same reaction in each source database:
- KEGG R02114 (phosphatidylcholine:sterol O-acyltransferase): Phosphatidylcholine + Sterol <=> 1-Acyl-sn-glycero-3-phosphocholine + Steryl ester
